One-carbon metabolism
Organism: Homo sapiens. WikiPathways WP241.
Classified as: folate mediated one-carbon metabolic pathway

This one-carbon metabolism pathway is centered around folate. Folate has two key carbon-carbon double bonds. Saturating one of them yields dihydrofolate (DHF) and adding an additional molecule of hydrogen across the second yields tetrahydrofolate (THF). Folates serve as donors of single carbons in any one of three oxidation states: 5-methyl-THF (CH3THF; reduced), 5,10 methylene-THF (CH2THF; intermediate) and 10-formyl-THF (CHOTHF; oxidized). The single carbon donor CH3THF is used to convert homocysteine into methionine which can then be used to methylate DNA, the donor CH2THF is used (along with a molecule of hydrogen at the site of one of the double bonds) to convert dUMP (deoxyuridylate) into dTMP (thymidylate) and the donor CHOTHF is used to set up ring closure reactions in de novo purine synthesis. CH3THF is the primary methyl-group donor for processes such as DNA methylation reactions. Purines are used both in RNA synthesis and in DNA synthesis and dTMP is synthesized srtictly for DNA synthesis, be it for DNA repair or DNA replication.
The folate pathway is central to any study related to DNA methylation, dTMP synthesis or purine synthesis.

Differential methylation (e.g. hypermethylation of tumor suppressors) as well as disturbances in nucleotide synthesis and repair, are associated with several forms of cancer. There are also indications that hypermethylation is involved in the progression of adenomas to cancer. 

The pathway is also illustrative of the role of a number of B vitamins, including vitamin B12 (cobalamine) which is important for the sythesis of folate (vitamin B9) and of methionine. 

Proteins on this pathway have targeted assays available via the CPTAC Assay Portal.

Interactions (the order is not curated; it follows the arrows of the diagram):
1. Polyglutamate leads to Folate (inhibited by Alcohol; catalysed by FOLH1)
2. Folate leads to Dihydrofolate Vitamin B9 (catalysed by DHFR)
3. Folate leads to Tetrahydrofolate (catalysed by DHFR)
4. Dihydrofolate Vitamin B9 leads to Tetrahydrofolate (catalysed by DHFR)
5. Dihydrofolate Vitamin B9 + Deoxythymidine monophosphate is converted to 5,10-Methylene Tetrahydrofolate + Deoxyuridine monophosphate (catalysed by TYMS)
6. Tetrahydrofolate + Glycine is converted to Pyridoxal 5'-phosphate Vitamin B6 + 5,10-Methylene Tetrahydrofolate (catalysed by (AMT, SHMT1, SHMT2))
7. Tetrahydrofolate leads to 5-Formimino Tetrahydrofolate (catalysed by FTCD)
8. Tetrahydrofolate leads to 10-Formyl Tetrahydrofolate (catalysed by (MTFMT, MTHFD1L, ALDH1L1, MTHFD1, ATIC, GART))
9. Tetrahydrofolate leads to 5-Formyl Tetrahydrofolate (catalysed by FTCD)
10. 5-Formimino Tetrahydrofolate leads to 5,10-Methenyl Tetrahydrofolate (catalysed by FTCD)
11. 5,10-Methenyl Tetrahydrofolate leads to Tetrahydrofolate (catalysed by GART)
12. 5,10-Methenyl Tetrahydrofolate leads to 5,10-Methylene Tetrahydrofolate (catalysed by (MTHFD1L, MTHFD1, MTHFD2))
13. 5,10-Methenyl Tetrahydrofolate leads to 5-Formyl Tetrahydrofolate (catalysed by AMT)
14. 5,10-Methylene Tetrahydrofolate leads to 5-Methyl Tetrahydrofolate (catalysed by Riboflavin Vitamin B2:MTHFR complex)
15. 5-Methyl Tetrahydrofolate leads to Tetrahydrofolate (catalysed by TCN II (TCN2))
16. 5-Formyl Tetrahydrofolate leads to 5,10-Methenyl Tetrahydrofolate (catalysed by MTHFS)
17. 10-Formyl Tetrahydrofolate leads to 5,10-Methenyl Tetrahydrofolate (catalysed by (MTHFD2, MTHFD1, MTHFD1L))
18. Deoxythymidine monophosphate leads to DNA repair pathways ([Non-homologous end joining], [MIsmatch repair]) (dashed line)
19. Deoxythymidine monophosphate leads to [Thymidylate synthesis] (dashed line)
20. Choline leads to Betaine (catalysed by CHDH)
21. Betaine leads to Homocysteine (catalysed by BHMT)
22. Homocysteine leads to Methionine
23. Homocysteine <=> Homocystine (catalysed by GRX1 (GLRX))
24. Methionine leads to S-Adenosylmethionine (catalysed by (MAT1A, MAT2B))
25. S-Adenosylmethionine leads to [Polyamine synthesis] (dashed line; PMID 10762064)
26. S-Adenosylmethionine is converted to S-adenosylhomocysteine + DNA 5-methylcytosine (catalysed by (DNMT1, DNMT3b, DNMT3a); with DNA)
27. S-adenosylhomocysteine leads to Homocysteine (catalysed by (KIAA0828 (AHCYL2), AHCY))
28. Methylcobalamin B12 leads to Cobalamin (catalysed by MTRR)
29. Methylcobalamin B12 + Zn leads to Cobalamin (catalysed by MTR)

Also drawn, without a connecting line: Serine

Genes and proteins (29): MAT1A, BHMT, GLRX, MTHFS, DHFR, MTHFD2, MTHFD1, MTHFD1L, FOLH1, MTFMT, DNMT1, CHDH, MTR, MTHFR, FTCD, DNMT3B, AHCYL2, ALDH1L1, AMT, MTRR, MAT2B, SHMT1, TYMS, GART, SHMT2, DNMT3A, ATIC, AHCY, TCN2

Metabolites: Deoxyuridine monophosphate (PubChem-compound 65063), Deoxythymidine monophosphate (PubChem-compound 9700), Tetrahydrofolate (CAS 135-16-0), 5-Methyl Tetrahydrofolate (CAS 134-35-0), Alcohol (PubChem-compound 702), Betaine (CAS 107-43-7), Glycine (HMDB0000123), 5-Formyl Tetrahydrofolate (CAS 135-16-0), Zn (HMDB0015532), Riboflavin Vitamin B2 (HMDB0000244), 10-Formyl Tetrahydrofolate (CAS 2800-34-2), 5,10-Methenyl Tetrahydrofolate (CAS 7444-29-3), Choline (CAS 62-49-7), 5-Formimino Tetrahydrofolate (CAS 135-16-0), Folate (CAS 59-30-3), Dihydrofolate Vitamin B9 (CAS 4033-27-6), 5,10-Methylene Tetrahydrofolate (CHEBI:12071), Methionine (CAS 63-68-3), S-adenosylhomocysteine (CAS 979-92-0), S-Adenosylmethionine (CAS 29908-03-0), Cobalamin (HMDB0002174), Serine (Chemspider 5736), Methylcobalamin B12 (HMDB0002274), Homocystine (CHEBI:17485), Pyridoxal 5'-phosphate Vitamin B6 (HMDB0001491), Homocysteine (HMDB0000742), Polyglutamate (CAS 25513-46-6)

Linked pathways: Thymidylate synthesis; Non-homologous end joining; MIsmatch repair; Polyamine synthesis
Notes on components:
- MAT1A: KEGG Database Methionine metabolism - Homo sapiens (human)
- MTHFS: KEGG database: One carbon pool by folate - Homo sapiens (human)
- DHFR: KEGG database: One carbon pool by folate - Homo sapiens (human)
- MTHFD2: KEGG database: One carbon pool by folate - Homo sapiens (human)
- MTHFD1L: KEGG database: One carbon pool by folate - Homo sapiens (human)
- MTFMT: KEGG database: One carbon pool by folate - Homo sapiens (human)
- FTCD: KEGG database: One carbon pool by folate - Homo sapiens (human)
- DNMT3b: KEGG database: Methionine metabolism - Homo sapiens (human)
- KIAA0828 (AHCYL2): KEGG Database Methionine metabolism - Homo sapiens (human)
- AMT: KEGG database: One carbon pool by folate - Homo sapiens (human)
- MAT2B: KEGG Database Methionine metabolism - Homo sapiens (human)
- TYMS: KEGG database: One carbon pool by folate - Homo sapiens (human)
- SHMT2: KEGG database: One carbon pool by folate - Homo sapiens (human)
- DNMT3a: KEGG Database Methionine metabolism - Homo sapiens (human)
- AHCY: KEGG Database Methionine metabolism - Homo sapiens (human)
- [Polyamine synthesis]: Wikidata: Q21123704
Literature for components:
- BHMT: PMID 17389618
- Tetrahydrofolate: PMID 17389618
- 5-Methyl Tetrahydrofolate: PMID 17389618
- GRX1 (GLRX): PMID 13271447, 22634633, 8019414
- MTHFD1: PMID 17389618
- FOLH1: PMID 17389618
- Betaine: PMID 17389618
- DNMT1: PMID 17389618
- CHDH: PMID 8752328
- 5-Formyl Tetrahydrofolate: PMID 17389618
- 10-Formyl Tetrahydrofolate: PMID 17389618
- MTR: PMID 17389618, 9242908
- 5,10-Methenyl Tetrahydrofolate: PMID 17389618
- MTHFR: PMID 17389618
- Choline: PMID 12466265
- 5-Formimino Tetrahydrofolate: PMID 17389618
- ALDH1L1: PMID 17389618
- MTRR: PMID 17389618
- Folate: PMID 17389618
- Dihydrofolate Vitamin B9: PMID 17389618
- 5,10-Methylene Tetrahydrofolate: PMID 17389618
- Methionine: PMID 17389618
- SHMT1: PMID 17389618
- S-adenosylhomocysteine: PMID 17389618
- S-Adenosylmethionine: PMID 17389618
- GART: PMID 17389618
- ATIC: PMID 17389618
- Homocysteine: PMID 17389618
- TCN II (TCN2): PMID 17389618
- Polyglutamate: PMID 17389618
References:
- Waditee R et al. (2003) Isolation and functional characterization of N-methyltransferases that catalyze betaine synthesis from glycine in a halotolerant photosynthetic organism Aphanothece halophytica. J Biol Chem. PMID 12466265
- Ludwig ML et al. (1997) Structure-based perspectives on B12-dependent enzymes. Annu Rev Biochem. PMID 9242908
- Hazra A et al. (2007) Twenty-four non-synonymous polymorphisms in the one-carbon metabolic pathway and riskof colorectal adenoma in the Nurses' Health Study. Carcinogenesis. PMID 17389618
- Kim HY (2012) Glutaredoxin serves as a reductant for methionine sulfoxide reductases with or without resolving cysteine. Acta Biochim Biophys Sin (Shanghai). PMID 22634633
- RACKER E (1955) Glutathione-homocystine transhydrogenase. J Biol Chem. PMID 13271447
- Lu SC (2000) S-Adenosylmethionine. Int J Biochem Cell Biol. PMID 10762064
- Papov VV et al. (1994) The primary structure and properties of thioltransferase (glutaredoxin) from human red blood cells. Protein Sci. PMID 8019414
- Boch J et al. (1996) Synthesis of the osmoprotectant glycine betaine in Bacillus subtilis: characterization of the gbsAB genes. J Bacteriol. PMID 8752328